Glycoprotein folding in ER and the calnexin/calreticulin cycle
Glycoprotein Quality Control and Endoplasmic Reticulum Stress. Qian Wang, et al. Molecules. 2015 Aug;20(8):13689-13704. PMC6331979, F2

Glycoprotein folding in ER and the calnexin/calreticulin cycle. The folding of newly synthesized glycoproteins in the ER is assisted by calnexin (CNX) and calreticulin (CRT). Initially, a 14-residue oligosaccharide is transferred from dolichol di-phosphate to the nascent chain of glycoprotein by oligosaccharyltransferase (OST). The terminal two glucoses are removed by glycosidase I and II sequentially. The monoglucosylated form of the glycoprotein can then bind to CNX and the CRT N-domain to facilitate its folding. Both CNX and CRT are associated with ERp57 on their arm-like P-domains. The binding of CNX and CRT with the protein substrate is also stabilized by the oxidoreductase ERp57. Removal of the last glucose by glucosidase II causes substrate release from CNX/CRT. If the protein reached its native conformation, it will be released from the ER through the protein secretory pathway. However, if the protein is not correctly folded, the exposed hydrophobic region will be recognized by UDP-glucose:glycoprotein glycosyltransferase (UGGT). This enzyme will add the removed glucose back on to the glycoprotein from a UDP-glucose donor. This generates a monoglucosylated N-glycan on the glycoprotein and promotes binding with CNX/CRT again. A protein may cycle through this CNX/CRT cycle numerous times before it reaches its native conformation. However, if proper folding of the protein still cannot be achieved, the unfolded protein will be targeted to the ER associated degradation (ERAD) pathway. ERAD targeted proteins undergo sequential demannosylation assisted by EDEM, an ER-resident mannosidase. Demannosylated ERAD substrates are then recognized by and bind to XTP3-B and OS-9 which prevent aggregation and are then further targeted to Hrd1-SEL1L for ubiquitination. This is followed by retro-translocation into the cytoplasm where the misfolded polypeptide chain is subjected to proteasome degradation. Additionally, the accumulation of unfolded protein will also trigger the unfolded protein response (UPR).
